Reaction catalysed:
- guanosine(9) in tRNA + S-adenosyl-L-methionine = N(1)-methylguanosine(9) in tRNA + S-adenosyl-L-homocysteine + H(+)
Rhea reactions: guanosine(9) in tRNA + S-adenosyl-L-methionine = N(1)-methylguanosine(9) in tRNA + S-adenosyl-L-homocysteine + H(+) (RHEA:43156)

Swiss-Prot proteins (30 in 21 organisms):
- Aspergillus fumigatus (strain ATCC MYA-4609 / CBS 101355 / FGSC A1100 / Af293) (Neosartorya fumigata): trm10 (Q4WXA1)
- Aspergillus nidulans (strain FGSC A4 / ATCC 38163 / CBS 112.46 / NRRL 194 / M139) (Emericella nidulans): trm10 (Q5B8X0)
- Bos taurus (Bovine): TRMT10A (Q3MHI8), TRMT10B (Q08DP1), TRMT10C (Q2KI45)
- Candida albicans (strain SC5314 / ATCC MYA-2876) (Yeast): TRM10 (Q59Q39)
- Candida glabrata (strain ATCC 2001 / BCRC 20586 / JCM 3761 / NBRC 0622 / NRRL Y-65 / CBS 138) (Yeast) (Nakaseomyces glabratus): TRM10 (Q6FQB2)
- Cryptococcus deneoformans (strain B-3501A) (Cryptococcus neoformans var. neoformans serotype D): TRM10 (P0CS11)
- Cryptococcus deneoformans (strain JEC21 / ATCC MYA-565) (Cryptococcus neoformans var. neoformans serotype D): TRM10 (P0CS10)
- Danio rerio (Zebrafish) (Brachydanio rerio): trmt10b (Q08BM0)
- Debaryomyces hansenii (strain ATCC 36239 / CBS 767 / BCRC 21394 / JCM 1990 / NBRC 0083 / IGC 2968) (Yeast) (Torulaspora hansenii): TRM10 (Q6BWG3)
- Drosophila melanogaster (Fruit fly): Trmt10A (Q9VR56)
- Eremothecium gossypii (strain ATCC 10895 / CBS 109.51 / FGSC 9923 / NRRL Y-1056) (Yeast) (Ashbya gossypii): TRM10 (Q75A17)
- Gibberella zeae (strain ATCC MYA-4620 / CBS 123657 / FGSC 9075 / NRRL 31084 / PH-1) (Wheat head blight fungus) (Fusarium graminearum): TRM10 (Q4I8X0)
- Homo sapiens (Human): TRMT10A (Q8TBZ6), TRMT10B (Q6PF06), TRMT10C (Q7L0Y3)
- Kluyveromyces lactis (strain ATCC 8585 / CBS 2359 / DSM 70799 / NBRC 1267 / NRRL Y-1140 / WM37) (Yeast) (Candida sphaerica): TRM10 (Q6CUM6)
- Mus musculus (Mouse): Trmt10a (Q8C1Z8), Trmt10b (Q9D075), Trmt10c (Q3UFY8)
- Rattus norvegicus (Rat): Trmt10a (Q4KLI2), Trmt10b (Q5RJK3), Trmt10c (Q5U2R4)
- Saccharomyces cerevisiae (strain ATCC 204508 / S288c) (Baker's yeast): TRM10 (Q12400)
- Schizosaccharomyces pombe (strain 972 / ATCC 24843) (Fission yeast): trm10 (O14214)
- Thermococcus kodakarensis (strain ATCC BAA-918 / JCM 12380 / KOD1) (Pyrococcus kodakaraensis (strain KOD1)): TK0422 (Q5JD38)
- Xenopus tropicalis (Western clawed frog) (Silurana tropicalis): trmt10a (Q66JJ4), trmt10c (A4IHS0)
- Yarrowia lipolytica (strain CLIB 122 / E 150) (Yeast) (Candida lipolytica): TRM10 (Q6C1W9)

This is EC 2.1.1.221, tRNA (guanine(9)-N(1))-methyltransferase.
Other names: tRNA m(1)G(9)-methyltransferase; tRNA m(1)G(9) MTase
Class: Transferases (EC 2.-.-.-) > Transferring one-carbon groups (EC 2.1.-.-) > Methyltransferases (EC 2.1.1.-)
Comments:
- The enzyme from Saccharomyces cerevisiae specifically methylates guanine(9).
- The bifunctional enzyme from Thermococcus kodakaraensis also catalyzes the methylation of adenine(9) in tRNA (cf. EC 2.1.1.218).
- Formerly EC 2.1.1.31.
